phosphatidylcholine biosynthesis I

Organisms with evidence: Mus musculus, Saccharomyces cerevisiae, Treponema denticola
Source: MetaCyc

Identifier: PWY3O-450
Synonyms: CDP-choline pathway; Kennedy pathway
Pathway class: Phosphatidylcholine Biosynthesis
Part of: superpathway of phospholipid biosynthesis II (plants); superpathway of phosphatidylcholine biosynthesis
Expected taxonomic range: Spirochaetia; Eukaryota
References: PMID 20656373, 2925673, 11115895, 16246068, 16666397, 16666464, 17010666, 20503434, 14756787, 18204095, 14663079, 8934624, 24329598, 438165, 10858449, 15147879, 7998981

Summary:
General Background

Phosphatidylcholine is one of the major constituents of membrane phospholipids in eukaryotes (see superpathway of phospholipid biosynthesis II (plants)). It is also present in the membranes of some bacteria. The phosphatidylcholine biosynthetic pathways vary among different organisms.

At least four alternative routes have been reported in plants (see 1-4 below, [PMID 16666397, 16666464, 11115895, 7998981, 15147879]). Additional routes were reported in animals and yeast (see 1 and 5 below, [PMID 438165, 16246068] and reviewed in [PMID 18204095, 17010666]) and bacteria (see 1, 5, 6 and 7 below, [PMID 10858449, 14756787] and reviewed in [PMID 14663079, 20656373]).

1) The first pathway (depicted here) is a branch of the Kennedy pathway for the de novo biosynthesis of phosphatidylethanolamine (an L-1-phosphatidylethanolamine) and phosphatidylcholine (a phosphatidylcholine) in eukaryotes (reviewed in [PMID 20503434]) (see also phosphatidylethanolamine biosynthesis II).

2) The second pathway (phosphatidylcholine biosynthesis II) depends on three consecutive N-methylation steps that are carried out on phospho-bases, phosphoethanolamine, phospho-N-methylethanolamine, and phospho-N-dimethylethanolamine.

3) The third pathway (phosphatidylcholine biosynthesis III) depends on an initial N-methylation with phospho-base phosphoethanolamine, and followed by two downstream N-methylations on phosphatidyl-bases, phosphatidyl-N-methylethanolamine and phosphatidyl-N-dimethylethanolamine. In plants, phosphatidyl-N-methylethanolamine is believed to be derived from CDP-methylethanolamine, whereas in animals, it is a direct methylation product from phosphatidylethanolamine [PMID 438165].

4) The fourth pathway (phosphatidylcholine biosynthesis IV) depends on two N-methylations with phospho-base phosphoethanolamine and phospho-N-methylethanolamine, followed by a downstream N-methylation on phosphatidyl-base phosphatidyl-N-dimethylethanolamine.

5) The fifth pathway (phosphatidylcholine biosynthesis V) depends on the direct conversion of the phosphatidyl-base phosphatidylethanolamine to phosphatidylcholine by successive methylations.

6) The sixth pathway (phosphatidylcholine biosynthesis VI) involves a one-step direct condensation of choline with CDP-diacylglycerol to form phosphatidylcholine by the bacterial enzyme phosphatidylcholine synthase (EC 2.7.8.24).

7) The seventh pathway (phosphatidylcholine biosynthesis VII) involves bacterial acyl-CoA-dependent acyltransferases that catalyze the two-step acylation of sn-glycero-3-phosphocholine to a phosphatidylcholine [PMID 24329598].

About This Pathway

This pathway depends on choline kinase and on the availability of choline. Animals obtain choline, an essential nutrient, primarily from the diet. They can also produce choline by conversion of phosphatidylethanolamine to phosphatidylcholine (see 5 above) followed by catabolism of phosphatidylcholine to choline (see pathway phospholipases) (reviewed in [PMID 18204095]).

The yeast Saccharomyces cerevisiae also utilizes the pathway shown here, although the methylation pathway shown in phosphatidylcholine biosynthesis V is its primary pathway. In the pathway shown here, either exogenous choline is taken up by active transport, or endogenous choline can be obtained from phosphatidylcholine turnover (reviewed in [PMID 17010666, 16246068]).

It is generally accepted that plants produce phosphatidylcholine via a mixed CDP-choline and methylation pathway (in [PMID 15147879]) (see pathway superpathway of phosphatidylcholine biosynthesis). Choline kinase activity has been reported from a number of plants such as Arabidopsis [PMID 15147879], soybean [PMID 8934624] and castor bean [PMID 2925673]. In Arabidopsis, this pathway is significant when the plants are under salt stress [PMID 2925673].

In addition, this pathway has been identified in the bacterium Treponema denticola [PMID 14756787].

Steps:
1. choline + ATP => H+ + phosphocholine + ADP (EC 2.7.1.32; CHOLINE-KINASE-RXN)
   enzyme: choline kinase [Treponema denticola], encoded by licCA (Q7WYX5)
   enzyme: choline kinase [Homo sapiens], encoded by CHKA (P35790); cofactors: Mg2+; inhibited by hemicholinium-3
   enzyme: choline kinase [Saccharomyces cerevisiae], encoded by CKI1 (YLR133W); cofactors: Mg2+; inhibited by Hg2+, ADP, Cu2+
   enzyme: choline kinase, gene not recorded
   enzyme: choline kinase, gene not recorded; inhibited by N-dimethylethanolamine (competitive)
   enzyme: choline kinase [Streptococcus pneumoniae], encoded by licA (Q8DPI4); cofactors: Mg2+; located in cytosol
   enzyme: choline kinase [Glycine max], encoded by GmCK1, GmCK2
2. CTP + phosphocholine + H+ => CDP-choline + diphosphate (EC 2.7.7.15; 2.7.7.15-RXN)
   enzyme: choline-phosphate cytidylyltransferase [Homo sapiens], encoded by PCYT1A (P49585); located in membrane
   enzyme: choline-phosphate cytidylyltransferase [Saccharomyces cerevisiae], encoded by PCT1 (YGR202C)
   enzyme: choline-phosphate cytidylyltransferase [Streptococcus pneumoniae], encoded by licC (spr1145); cofactors: Mg2+; inhibited by Ca2+; located in cytosol
   enzyme: cholinephosphate cytidylyltransferase, gene not recorded (protein cholinephosphate cytidylyltransferase subunit)
   enzyme: cholinephosphate cytidylyltransferase, gene not recorded; activated by (indol-3-yl)acetate
   enzyme: CTP:phosphocholine cytidylyltransferase [Treponema denticola], encoded by licCA (Q7WYX5)
   enzyme: cholinephosphate cytidylyltransferase [Pisum sativum], encoded by PCT2
3. a 1,2-diacyl-sn-glycerol + CDP-choline <=> a phosphatidylcholine + CMP + H+ (EC 2.7.8.2; RXN-5781)
   enzyme: cholinephosphotransferase, gene not recorded (protein aminoalcoholphosphotransferase); inhibited by CMP, Ca2+
   enzyme: diacylglycerol cholinephosphotransferase [Treponema denticola], encoded by CPT (Q73RR4); cofactors: Mn2+
   enzyme: CDP-choline:1,2-diacylglycerol cholinephosphotransferase, gene not recorded
   enzyme: CDP-choline:1,2-diacylglycerol cholinephosphotransferase, gene not recorded (protein aminoalcoholphosphotransferase); inhibited by CMP (allosteric), Ca2+
   enzyme: CDP-choline:1,2-diacylglycerol cholinephosphotransferase, gene not recorded; inhibited by CDP-ethanolamine (competitive), CDP-choline (competitive)
   enzyme: 1,2-diacyl-sn-glycerol cholinephosphotransferase [Homo sapiens], encoded by CEPT1 (PRO1101); cofactors: Mg2+; located in endoplasmic reticulum membrane
   enzyme: cholinephosphotransferase [Saccharomyces cerevisiae], encoded by CPT1 (YNL130C); cofactors: a phospholipid; activated by Mg2+; inhibited by octyl β-D-glucopyranoside, decylglucoside, CMP
   enzyme: cholinephosphotransferase, gene not recorded (protein aminoalcoholphosphotransferase); inhibited by Ca2+, CMP
   enzyme: CDP-choline:1,2-diacyl-sn-glycerol cholinephosphotransferase, gene not recorded (protein aminoalcoholphosphotransferase); inhibited by CMP (allosteric), Ca2+
   enzyme: CDP-choline:1,2-diacyl-sn-glycerol cholinephosphotransferase [Glycine max], encoded by AAPT1
   enzyme: CDP-choline:1,2-diacyl-sn-glycerol cholinephosphotransferase [Arabidopsis thaliana], encoded by AAPT1, AAPT2

Genes (15): licCA, CHKA, CKI1, licA, GmCK1, GmCK2, PCYT1A, PCT1, licC, PCT2, CPT, CEPT1, CPT1, AAPT1, AAPT2
